3 reactions in ModelSEED biochemistry, ordered through shared intermediates.

1. rxn03811 | erythromycin-D,NADPH:oxygen oxidoreductase (12-hydroxylating) | Erythromycin C <=> Erythromycin D | EC 1.14.13.154
2. rxn39504 | erythromycin-D,NADPH:oxygen oxidoreductase (12-hydroxylating) | NADPH + O2 + H+ + Erythromycin D => H2O + NADP + Erythromycin C | EC 1.14.13.154
3. rxn04367 | R06506 | Erythromycin C + dTDP-L-megosamine <=> H+ + dTDP + Megalomicin A | dG'0 -2.6 +/- 0.7 kcal/mol (eQuilibrator)

Name of this MetaCyc pathway: megalomicin A biosynthesis
Classes: Macrolide Antibiotic Biosynthesis; Antibiotic Biosynthesis; Secondary Metabolite Biosynthesis
Contained in: superpathway of megalomicin A biosynthesis